# BGLF5+RPS27A
Organism: Homo sapiens
Identifier: complex of P03217_P62979

Regulation collected from pathway and interaction resources:
ADRM1+PSMA1+PSMA2+PSMA3+PSMA4+PSMA5+PSMA6+PSMA7+PSMB1+PSMB2+PSMB3+PSMB4+PSMB5+PSMB6+PSMB7+PSMC1+PSMC2+PSMC3+PSMC4+PSMC5+PSMC6+PSMD1+PSMD11+PSMD12+PSMD13+PSMD14+PSMD2+PSMD3+PSMD4+PSMD6+PSMD7+PSMD8+SEM1 complex inhibits BGLF5+RPS27A [SIGNOR; PMID 15571818]